Subunit: PCIF1
Organism: Homo sapiens

Complexes listed under this subunit:
- PCIF1 x2 [PDB; PDB:6irw, PDB:6irv]